RHEA:29451: phosphonate + H2O = H2 + phosphate

Left side:
- phosphonate [phosphonate(2−)]: CHEBI:16215; formula HO3P, charge -2; SMILES O=[PH]([O-])[O-]
- H2O [water]: CHEBI:15377; formula H2O, charge 0; SMILES O
Right side:
- H2 [dihydrogen]: CHEBI:18276; formula H2, charge 0; SMILES [H][H]
- phosphate [hydrogenphosphate]: CHEBI:43474; formula HO4P, charge -2; SMILES O=P([O-])([O-])O
Reaction SMILES (left to right): [H]P(=O)([O-])[O-].[H]O[H]>>[H][H].O=P([O-])([O-])O
Status: approved, chemically balanced.

Literature: PMID:15148399
